Pathway figure: BMP2/4 increase neurogenesis from adult hippocampal NSPCs and synergize with WNT3A
Paper: BMP and WNT signalling cooperate through LEF1 in the neuronal specification of adult hippocampal neural stem and progenitor cells. Tomás Armenteros, et al. Sci Rep. 2018;8:9241. PMC6006330, F8
Possible Homo sapiens genes, matched automatically to the figure's text: LEF1, BMP2, BMP4, BMPR1A
Possible Mus musculus genes, matched automatically to the figure's text: Lef1, Bmp2, Bmp4, Bmpr1a

Caption: BMP2/4 increase neurogenesis from adult hippocampal NSPCs and synergize with WNT3A. Schematic of our proposed model summarizing the main results. BMP2/4 induce neurogenesis through the activation of the P-SMAD canonical pathway downstream of the BMPR1A type 1 receptor. The pro-neurogenic effect of BMP signalling is partly dependent on endogenous WNT signalling, and the mechanism relies on the up-regulation of the Lef1 gene, a direct SMAD target. WNT-independent effects of the BMPs are not excluded (dashed line, red). BMP2/4 also decrease the number of oligodendrocytes.
